RGS20 promotes non-small cell lung carcinoma proliferation via autophagy activation and inhibition of the PKA-Hippo signaling pathway
RGS20 promotes non-small cell lung carcinoma proliferation via autophagy activation and inhibition of the PKA-Hippo signaling pathway. Xiaoyan Ding, et al. Cancer Cell Int. 2024;24(NA). PMC10909273, F6

Graphical Abstract RGS20 promotes NSCLC proliferation and activates autophagy by inhibiting the PKA-Hippo signaling pathway

Candidate Homo sapiens genes, from OCR of the figure and alias matching: FZD4, NMUR1, LPAR3, LGR6, MRGPRX3, MRGPRX4, GPR151, OXER1, GPRC6A, MRGPRX1, VN1R17P, GPR166P, GRM1, GRM2, GRM3, GRM4, GRM5, GRM6, GRM7, GRM8, CASR, GABBR1, GABBR2, GPR156, GPR158, GPR179, GPRC5A, GPRC5B, GPRC5C, GPRC5D, RGS20, PRKAR1A, PRKAR1B, PRKAR2A, PRKAR2B, PRKACA, PRKACB, PRKACG, LATS1, YAP1
